Curated chemical-gene interactions, Comparative Toxicogenomics Database (part 3 of 18)
Organism: Rattus norvegicus

- Celecoxib promotes the reaction [the compound results in increased expression of ACTA2 protein] (PMID 16420518)
- Chlorogenic Acid inhibits the reaction [the compound results in increased expression of ACTA2 mRNA] (PMID 23146752)
- Chlorogenic Acid inhibits the reaction [the compound results in increased expression of ACTA2 protein] (PMID 23146752)
- Colforsin inhibits the reaction [the compound results in increased expression of ACTA2 protein] (PMID 27590029)
- crocin inhibits the reaction [the compound results in increased expression of ACTA2 mRNA] (PMID 32633567)
- crocin inhibits the reaction [the compound results in increased expression of ACTA2 protein] (PMID 32633567)
- Curcumin inhibits the reaction [the compound results in increased expression of ACTA2 mRNA] (PMID 18006644)
- Curcumin inhibits the reaction [the compound results in increased expression of ACTA2 protein] (PMID 22683883)
- CYGB protein inhibits the reaction [the compound results in increased expression of ACTA2 protein] (PMID 16581302)
- Cystamine inhibits the reaction [the compound results in increased expression of ACTA2 mRNA] (PMID 17708605)
- Cystamine inhibits the reaction [the compound results in increased expression of ACTA2 protein] (PMID 17708605)
- Dalteparin inhibits the reaction [the compound results in increased expression of ACTA2 protein] (PMID 17166617)
- Dimethyl Fumarate inhibits the reaction [the compound results in increased expression of ACTA2 protein] (PMID 30703375)
- epigallocatechin gallate inhibits the reaction [the compound results in increased expression of ACTA2 protein] (PMID 19646978)
- Estradiol inhibits the reaction [the compound results in increased expression of ACTA2 protein] (PMID 12378635, 15112349)
- Fish Oils inhibits the reaction [the compound results in increased expression of ACTA2 protein] (PMID 24144775)
- gadolinium chloride inhibits the reaction [the compound results in increased expression of ACTA2 protein] (PMID 11408273)
- Glycine Agents inhibits the reaction [the compound results in increased expression of ACTA2 protein] (PMID 11408273)
- Heparin analog inhibits the reaction [the compound results in increased expression of ACTA2 protein] (PMID 16904936)
- hesperetin analog inhibits the reaction [the compound results in increased expression of ACTA2 mRNA] (PMID 27818223)
- IL10 protein inhibits the reaction [the compound results in increased expression of ACTA2 protein] (PMID 16609999)
- [Imatinib Mesylate co-treated with Perindopril] inhibits the reaction [the compound affects the expression of ACTA2 mRNA] (PMID 16596278)
- Imatinib Mesylate inhibits the reaction [the compound affects the expression of ACTA2 mRNA] (PMID 16596278)
- KNG1 protein inhibits the reaction [the compound results in increased expression of ACTA2 protein] (PMID 18054572)
- Limonene inhibits the reaction [the compound results in increased expression of ACTA2 protein] (PMID 29251412)
- Melatonin inhibits the reaction [the compound results in increased expression of ACTA2 protein] (PMID 26882442)
- [Methionine co-treated with Betaine co-treated with Choline co-treated with Folic Acid] inhibits the reaction [the compound results in increased expression of ACTA2 mRNA] (PMID 39736447)
- methyl ferulate inhibits the reaction [[the compound co-treated with Ethanol] results in increased expression of ACTA2 mRNA] (PMID 30543783)
- methyl ferulate inhibits the reaction [[the compound co-treated with Ethanol] results in increased expression of ACTA2 protein] (PMID 30543783)
- Octreotide inhibits the reaction [the compound results in increased expression of ACTA2 protein] (PMID 12890342)
- Oleanolic Acid analog inhibits the reaction [the compound results in increased expression of ACTA2 mRNA] (PMID 17922224)
- Olive Oil analog inhibits the reaction [the compound results in increased expression of ACTA2 mRNA] (PMID 25303780)
- olmesartan inhibits the reaction [the compound results in increased expression of ACTA2 protein] (PMID 24144775)
- olmesartan inhibits the reaction [Fish Oils inhibits the reaction [the compound results in increased expression of ACTA2 protein]] (PMID 24144775)
- Perindopril inhibits the reaction [the compound affects the expression of ACTA2 mRNA] (PMID 16596278)
- Pioglitazone affects the reaction [the compound results in increased expression of ACTA2 protein] (PMID 16484506)
- PLAU protein inhibits the reaction [the compound results in increased expression of ACTA2 protein] (PMID 18481824)
- Quercetin inhibits the reaction [the compound results in increased expression of ACTA2 protein] (PMID 22989100)
- Resveratrol inhibits the reaction [the compound affects the expression of ACTA2 mRNA] (PMID 23262250)
- Resveratrol inhibits the reaction [the compound affects the expression of ACTA2 protein] (PMID 23262250)
- rhein inhibits the reaction [the compound results in increased expression of ACTA2 protein] (PMID 12546737)
- Rivaroxaban inhibits the reaction [the compound results in increased expression of ACTA2 protein] (PMID 30719803)
- schizandrin B inhibits the reaction [the compound results in increased expression of ACTA2 mRNA] (PMID 31150632)
- Silymarin inhibits the reaction [the compound results in increased expression of ACTA2 protein] (PMID 38500399)
- Sulfasalazine inhibits the reaction [the compound results in increased expression of ACTA2 protein] (PMID 15633128)
- Thalidomide inhibits the reaction [the compound results in increased expression of ACTA2 protein] (PMID 16943688, 17030452)
- Verapamil inhibits the reaction [[the compound co-treated with lard co-treated with Ethanol] results in increased expression of ACTA2 protein] (PMID 17223571)
- Vitamin A inhibits the reaction [the compound results in increased expression of ACTA2 protein] (PMID 16256175)
- WeiJia inhibits the reaction [the compound results in increased expression of ACTA2 protein] (PMID 16609998)
- Y 27632 inhibits the reaction [the compound results in increased expression of ACTA2 protein] (PMID 13678700)
- [Olive Oil analog co-treated with the compound] affects the expression of ACTB protein (PMID 25303780)
- schizandrin B inhibits the reaction [the compound results in increased expression of ACTG1 mRNA] (PMID 31150632)
- schizandrin B inhibits the reaction [the compound results in decreased expression of ACY1 mRNA] (PMID 31150632)
- schizandrin B inhibits the reaction [the compound results in decreased expression of ACY3 mRNA] (PMID 31150632)
- schizandrin B inhibits the reaction [the compound results in decreased expression of ADAL mRNA] (PMID 31150632)
- schizandrin B inhibits the reaction [the compound results in decreased expression of ADAMTS10 mRNA] (PMID 31150632)
- schizandrin B inhibits the reaction [the compound results in decreased expression of ADAMTS7 mRNA] (PMID 31150632)
- schizandrin B inhibits the reaction [the compound results in decreased expression of ADAMTSL4 mRNA] (PMID 31150632)
- schizandrin B inhibits the reaction [the compound results in decreased expression of ADCY10 mRNA] (PMID 31150632)
- schizandrin B inhibits the reaction [the compound results in decreased expression of ADCY6 mRNA] (PMID 31150632)
- schizandrin B inhibits the reaction [the compound results in decreased expression of ADCY9 mRNA] (PMID 31150632)
- schizandrin B inhibits the reaction [the compound results in decreased expression of ADH1 mRNA] (PMID 31150632)
- schizandrin B inhibits the reaction [the compound results in decreased expression of ADH4 mRNA] (PMID 31150632)
- schizandrin B inhibits the reaction [the compound results in decreased expression of ADH5 mRNA] (PMID 31150632)
- schizandrin B inhibits the reaction [the compound results in decreased expression of ADH6 mRNA] (PMID 31150632)
- schizandrin B inhibits the reaction [the compound results in decreased expression of ADH7 mRNA] (PMID 31150632)
- schizandrin B inhibits the reaction [the compound results in decreased expression of ADHFE1 mRNA] (PMID 31150632)
- schizandrin B inhibits the reaction [the compound results in decreased expression of ADIPOQ mRNA] (PMID 31150632)
- schizandrin B inhibits the reaction [the compound results in increased expression of ADM2 mRNA] (PMID 31150632)
- schizandrin B inhibits the reaction [the compound results in increased expression of ADPGK mRNA] (PMID 31150632)
- schizandrin B inhibits the reaction [the compound results in decreased expression of ADRA1B mRNA] (PMID 31150632)
- schizandrin B inhibits the reaction [the compound results in increased expression of ADRM1 mRNA] (PMID 31150632)
- schizandrin B inhibits the reaction [the compound results in decreased expression of ADSS1 mRNA] (PMID 31150632)
- schizandrin B inhibits the reaction [the compound results in decreased expression of ADTRP mRNA] (PMID 31150632)
- schizandrin B inhibits the reaction [the compound results in increased expression of AEN mRNA] (PMID 31150632)
- schizandrin B inhibits the reaction [the compound results in increased expression of AFG2A mRNA] (PMID 31150632)
- schizandrin B inhibits the reaction [the compound results in decreased expression of AFM mRNA] (PMID 31150632)
- 1,2,4-triazole analog inhibits the reaction [[Diethylnitrosamine co-treated with the compound] results in increased expression of AFP protein] (PMID 28693887)
- [2-Acetylaminofluorene co-treated with the compound] affects the expression of AFP protein (PMID 11813887)
- 3,7,11,15-tetramethyl-2,4,6,10,14-hexadecapentaenoic acid inhibits the reaction [the compound results in increased secretion of AFP protein] (PMID 1711115)
- alogliptin inhibits the reaction [[Diethylnitrosamine co-treated with the compound] results in increased expression of AFP protein] (PMID 33840231)
- alogliptin promotes the reaction [taxifolin inhibits the reaction [[Diethylnitrosamine co-treated with the compound] results in increased expression of AFP protein]] (PMID 33840231)
- Aminoacetonitrile inhibits the reaction [the compound results in increased expression of AFP protein] (PMID 61145)
- [the compound co-treated with Diethylnitrosamine] results in increased expression of AFP protein (PMID 28935427)
- [Diethylnitrosamine co-treated with the compound] results in increased expression of AFP protein (PMID 28693887, 29923357, 33840231)
- Hesperidin inhibits the reaction [[the compound co-treated with Diethylnitrosamine] results in increased expression of AFP protein] (PMID 28935427)
- N,N'-diphenyl-4-phenylenediamine inhibits the reaction [the compound results in increased expression of AFP protein] (PMID 61145)
- Plant Extracts inhibits the reaction [[Diethylnitrosamine co-treated with the compound] results in increased expression of AFP protein] (PMID 29923357)
- schizandrin B inhibits the reaction [the compound results in decreased expression of AFP mRNA] (PMID 31150632)
- Silymarin inhibits the reaction [[Diethylnitrosamine co-treated with the compound] results in increased expression of AFP protein] (PMID 29923357)
- taxifolin inhibits the reaction [[Diethylnitrosamine co-treated with the compound] results in increased expression of AFP protein] (PMID 33840231)
- taxifolin promotes the reaction [alogliptin inhibits the reaction [[Diethylnitrosamine co-treated with the compound] results in increased expression of AFP protein]] (PMID 33840231)
- thymoquinone inhibits the reaction [[Diethylnitrosamine co-treated with the compound] results in increased expression of AFP protein] (PMID 29923357)
- schizandrin B inhibits the reaction [the compound results in decreased expression of AGA mRNA] (PMID 31150632)
- schizandrin B inhibits the reaction [the compound results in decreased expression of AGFG2 mRNA] (PMID 31150632)
- schizandrin B inhibits the reaction [the compound results in decreased expression of AGL mRNA] (PMID 31150632)
- schizandrin B inhibits the reaction [the compound results in decreased expression of AGMAT mRNA] (PMID 31150632)
- schizandrin B inhibits the reaction [the compound results in decreased expression of AGO4 mRNA] (PMID 31150632)
- schizandrin B inhibits the reaction [the compound results in increased expression of AGPS mRNA] (PMID 31150632)
- IL10 protein inhibits the reaction [the compound results in increased expression of AGT protein] (PMID 12632514)
- schizandrin B inhibits the reaction [the compound results in increased expression of AGTPBP1 mRNA] (PMID 31150632)
- Losartan inhibits the reaction [the compound results in increased expression of AGTR1A mRNA] (PMID 12930639)
- Losartan inhibits the reaction [the compound results in increased expression of AGTR1A protein] (PMID 12930639)
- Perindopril inhibits the reaction [the compound results in increased expression of AGTR1A mRNA] (PMID 12930639)
- Perindopril inhibits the reaction [the compound results in increased expression of AGTR1A protein] (PMID 12930639, 16097048)
- schizandrin B inhibits the reaction [the compound results in decreased expression of AGXT2 mRNA] (PMID 31150632)
- schizandrin B inhibits the reaction [the compound results in increased expression of AHCYL2 mRNA] (PMID 31150632)
- schizandrin B inhibits the reaction [the compound results in decreased expression of AHR mRNA] (PMID 31150632)
- [Ketoconazole co-treated with the compound] results in increased expression of AHRR mRNA (PMID 31168027)
- schizandrin B inhibits the reaction [the compound results in increased expression of AHSA1 mRNA] (PMID 31150632)
- schizandrin B inhibits the reaction [the compound results in decreased expression of AHSG mRNA] (PMID 31150632)
- allyl isothiocyanate inhibits the reaction [the compound results in increased expression of AIF1 protein] (PMID 27241356)
- schizandrin B inhibits the reaction [the compound results in decreased expression of AIFM1 mRNA] (PMID 31150632)
- schizandrin B inhibits the reaction [the compound results in increased expression of AIMP1 mRNA] (PMID 31150632)
- schizandrin B inhibits the reaction [the compound results in decreased expression of AK3 mRNA] (PMID 31150632)
- schizandrin B inhibits the reaction [the compound results in decreased expression of AKAP1 mRNA] (PMID 31150632)
- schizandrin B inhibits the reaction [the compound results in increased expression of AKAP17A mRNA] (PMID 31150632)
- schizandrin B inhibits the reaction [the compound results in decreased expression of AKAP5 mRNA] (PMID 31150632)
- schizandrin B inhibits the reaction [the compound results in increased expression of AKIRIN2 mRNA] (PMID 31150632)
- schizandrin B inhibits the reaction [the compound results in increased expression of AKNAD1 mRNA] (PMID 31150632)
- schizandrin B inhibits the reaction [the compound results in decreased expression of AKR1C2 mRNA] (PMID 31150632)
- schizandrin B inhibits the reaction [the compound results in decreased expression of AKR1E2 mRNA] (PMID 31150632)
- schizandrin B inhibits the reaction [the compound results in decreased expression of AKR7A2 mRNA] (PMID 31150632)
- AKT1 protein inhibits the reaction [the compound results in decreased abundance of Cyclic GMP] (PMID 12891555)
- AKT1 protein inhibits the reaction [the compound results in decreased abundance of Nitric Oxide] (PMID 18245901)
- AKT1 protein inhibits the reaction [the compound results in decreased phosphorylation of NOS3 protein] (PMID 12891555)
- the compound results in decreased phosphorylation of and results in decreased activity of AKT1 protein (PMID 18245901)
- Ellagic Acid inhibits the reaction [the compound results in increased expression of AKT1 protein] (PMID 35236242)
- Folic Acid inhibits the reaction [the compound results in increased expression of AKT1 mRNA] (PMID 23374533)
- [Melatonin co-treated with Folic Acid] inhibits the reaction [the compound results in increased expression of AKT1 mRNA] (PMID 23374533)
- Melatonin inhibits the reaction [the compound results in increased expression of AKT1 mRNA] (PMID 23374533)
- Taurocholic Acid inhibits the reaction [the compound results in decreased phosphorylation of AKT1 protein] (PMID 12388182)
- Wortmannin inhibits the reaction [the compound results in increased phosphorylation of AKT1 protein] (PMID 18317400)
- Wortmannin inhibits the reaction [Taurocholic Acid inhibits the reaction [the compound results in decreased phosphorylation of AKT1 protein]] (PMID 12388182)
- schizandrin B inhibits the reaction [the compound results in decreased expression of ALAD mRNA] (PMID 31150632)
- schizandrin B inhibits the reaction [the compound results in decreased expression of ALAS1 mRNA] (PMID 31150632)
- 3,7,11,15-tetramethyl-2,4,6,10,14-hexadecapentaenoic acid inhibits the reaction [the compound results in decreased expression of ALB protein] (PMID 1711115)
- [the compound co-treated with Azathioprine] results in decreased expression of ALB protein (PMID 8614026)
- Chlorogenic Acid inhibits the reaction [the compound results in decreased expression of ALB protein] (PMID 23146752)
- Colchicine inhibits the reaction [the compound results in increased expression of ALB protein] (PMID 23146695)
- Colforsin inhibits the reaction [the compound results in decreased expression of ALB protein] (PMID 27590029)
- danggui buxue decoction inhibits the reaction [the compound results in decreased expression of ALB protein] (PMID 18418968)
- Drugs, Chinese Herbal inhibits the reaction [the compound results in decreased expression of ALB protein] (PMID 15673190)
- Limonene inhibits the reaction [the compound results in decreased secretion of ALB protein] (PMID 29251412)
- Perindopril inhibits the reaction [the compound results in decreased expression of ALB protein] (PMID 16872305)
- puerarin inhibits the reaction [the compound results in decreased expression of ALB protein] (PMID 23500774)
- puerarin inhibits the reaction [the compound results in increased expression of ALB protein] (PMID 23146695)
- Rivaroxaban inhibits the reaction [the compound results in decreased expression of ALB protein] (PMID 30719803)
- saikosaponin D inhibits the reaction [the compound results in decreased expression of ALB protein] (PMID 17278221)
- schizandrin B inhibits the reaction [the compound results in decreased expression of ALB mRNA] (PMID 31150632)
- Valsartan inhibits the reaction [the compound results in decreased expression of ALB protein] (PMID 16872305)
- schizandrin B inhibits the reaction [the compound results in increased expression of ALDH18A1 mRNA] (PMID 31150632)
- schizandrin B inhibits the reaction [the compound results in decreased expression of ALDH1A1 mRNA] (PMID 31150632)
- schizandrin B inhibits the reaction [the compound results in decreased expression of ALDH1B1 mRNA] (PMID 31150632)
- schizandrin B inhibits the reaction [the compound results in decreased expression of ALDH3A2 mRNA] (PMID 31150632)
- schizandrin B inhibits the reaction [the compound results in decreased expression of ALDH4A1 mRNA] (PMID 31150632)
- schizandrin B inhibits the reaction [the compound results in decreased expression of ALDH5A1 mRNA] (PMID 31150632)
- [Olive Oil analog co-treated with the compound] affects the expression of ALDH6A1 protein (PMID 25303780)
- schizandrin B inhibits the reaction [the compound results in decreased expression of ALDH6A1 mRNA] (PMID 31150632)
- schizandrin B inhibits the reaction [the compound results in decreased expression of ALDH7A1 mRNA] (PMID 31150632)
- schizandrin B inhibits the reaction [the compound results in decreased expression of ALDH8A1 mRNA] (PMID 31150632)
- schizandrin B inhibits the reaction [the compound results in decreased expression of ALDH9A1 mRNA] (PMID 31150632)
- schizandrin B inhibits the reaction [the compound results in increased expression of ALDOA mRNA] (PMID 31150632)
- schizandrin B inhibits the reaction [the compound results in increased expression of ALG12 mRNA] (PMID 31150632)
- schizandrin B inhibits the reaction [the compound results in decreased expression of ALG6 mRNA] (PMID 31150632)
- schizandrin B inhibits the reaction [the compound results in increased expression of ALKBH1 mRNA] (PMID 31150632)
- schizandrin B inhibits the reaction [the compound results in decreased expression of ALKBH2 mRNA] (PMID 31150632)
- schizandrin B inhibits the reaction [the compound results in decreased expression of ALKBH7 mRNA] (PMID 31150632)
- 2-(4-(quinolin-2-yl-methoxy)phenyl)-2-cyclopentylacetic acid inhibits the reaction [the compound results in increased expression of ALOX5 protein] (PMID 16033810)
- 2-(4-(quinolin-2-yl-methoxy)phenyl)-2-cyclopentylacetic acid inhibits the reaction [the compound results in increased expression of ALOX5AP protein] (PMID 16033810)
- schizandrin B inhibits the reaction [the compound results in increased expression of ALOXE3 mRNA] (PMID 31150632)
- Ramipril inhibits the reaction [the compound results in increased expression of ALPL protein] (PMID 26862777)
- schizandrin B inhibits the reaction [the compound results in decreased expression of ALS2 mRNA] (PMID 31150632)
- Quercetin inhibits the reaction [the compound results in increased expression of ALT protein] (PMID 28347707)
- schizandrin B inhibits the reaction [the compound results in increased expression of ALYREF mRNA] (PMID 31150632)
- schizandrin B inhibits the reaction [the compound results in decreased expression of AMACR mRNA] (PMID 31150632)
- schizandrin B inhibits the reaction [the compound results in decreased expression of AMDHD1 mRNA] (PMID 31150632)
- schizandrin B inhibits the reaction [the compound results in decreased expression of AMOT mRNA] (PMID 31150632)
- schizandrin B inhibits the reaction [the compound results in increased expression of AMPD3 mRNA] (PMID 31150632)
- schizandrin B inhibits the reaction [the compound results in decreased expression of AMT mRNA] (PMID 31150632)
- schizandrin B inhibits the reaction [the compound results in decreased expression of AMY1A mRNA] (PMID 31150632)
- schizandrin B inhibits the reaction [the compound results in decreased expression of ANAPC11 mRNA] (PMID 31150632)
- schizandrin B inhibits the reaction [the compound results in increased expression of ANAPC16 mRNA] (PMID 31150632)
- schizandrin B inhibits the reaction [the compound results in decreased expression of ANG mRNA] (PMID 31150632)
- schizandrin B inhibits the reaction [the compound results in decreased expression of ANG2 mRNA] (PMID 31150632)
- schizandrin B inhibits the reaction [the compound results in decreased expression of ANGPTL3 mRNA] (PMID 31150632)
- schizandrin B inhibits the reaction [the compound results in increased expression of ANKRD13B mRNA] (PMID 31150632)
- schizandrin B inhibits the reaction [the compound results in decreased expression of ANKRD46 mRNA] (PMID 31150632)
- schizandrin B inhibits the reaction [the compound results in decreased expression of ANKS4B mRNA] (PMID 31150632)
- schizandrin B inhibits the reaction [the compound results in decreased expression of ANP32A mRNA] (PMID 31150632)
- schizandrin B inhibits the reaction [the compound results in decreased expression of ANPEP mRNA] (PMID 31150632)
- schizandrin B inhibits the reaction [the compound results in decreased expression of ANTKMT mRNA] (PMID 31150632)
- schizandrin B inhibits the reaction [the compound results in increased expression of ANXA2 mRNA] (PMID 31150632)
- schizandrin B inhibits the reaction [the compound results in increased expression of ANXA2-PS1 mRNA] (PMID 31150632)
- [the compound co-treated with 2-Acetylaminofluorene] results in increased expression of ANXA3 mRNA (PMID 18071240)
- HGF protein affects the reaction [the compound results in increased expression of ANXA3 mRNA] (PMID 18182385)
- schizandrin B inhibits the reaction [the compound results in decreased expression of ANXA6 mRNA] (PMID 31150632)
- schizandrin B inhibits the reaction [the compound results in increased expression of ANXA7 mRNA] (PMID 31150632)
- schizandrin B inhibits the reaction [the compound results in increased expression of ANXA8 mRNA] (PMID 31150632)
- schizandrin B inhibits the reaction [the compound results in decreased expression of AOX3 mRNA] (PMID 31150632)
- schizandrin B inhibits the reaction [the compound results in decreased expression of AP1S2 mRNA] (PMID 31150632)
- schizandrin B inhibits the reaction [the compound results in decreased expression of APC2 mRNA] (PMID 31150632)
- schizandrin B inhibits the reaction [the compound results in decreased expression of APCDD1 mRNA] (PMID 31150632)
- schizandrin B inhibits the reaction [the compound results in increased expression of APEX1 mRNA] (PMID 31150632)
- schizandrin B inhibits the reaction [the compound results in decreased expression of APMAP mRNA] (PMID 31150632)
- Dinoprostone inhibits the reaction [the compound results in increased expression of APOA1 mRNA] (PMID 15816358)
- schizandrin B inhibits the reaction [the compound results in decreased expression of APOA2 mRNA] (PMID 31150632)
- schizandrin B inhibits the reaction [the compound results in decreased expression of APOC2 mRNA] (PMID 31150632)
- schizandrin B inhibits the reaction [the compound results in decreased expression of APOC3 mRNA] (PMID 31150632)
- schizandrin B inhibits the reaction [the compound results in decreased expression of APOC4 mRNA] (PMID 31150632)
- schizandrin B inhibits the reaction [the compound results in decreased expression of APOE mRNA] (PMID 31150632)
- schizandrin B inhibits the reaction [the compound results in decreased expression of APOF mRNA] (PMID 31150632)
- schizandrin B inhibits the reaction [the compound results in decreased expression of APOH mRNA] (PMID 31150632)
- schizandrin B inhibits the reaction [the compound results in decreased expression of APOM mRNA] (PMID 31150632)
- schizandrin B inhibits the reaction [the compound results in decreased expression of APON mRNA] (PMID 31150632)
- schizandrin B inhibits the reaction [the compound results in decreased expression of APOOL mRNA] (PMID 31150632)
- schizandrin B inhibits the reaction [the compound results in increased expression of APPL1 mRNA] (PMID 31150632)
- schizandrin B inhibits the reaction [the compound results in increased expression of APPL2 mRNA] (PMID 31150632)
- schizandrin B inhibits the reaction [the compound results in decreased expression of AQP11 mRNA] (PMID 31150632)
- schizandrin B inhibits the reaction [the compound results in decreased expression of AQP9 mRNA] (PMID 31150632)
- schizandrin B inhibits the reaction [the compound results in decreased expression of ARB2A mRNA] (PMID 31150632)
- schizandrin B inhibits the reaction [the compound results in increased expression of ARF2 mRNA] (PMID 31150632)
- schizandrin B inhibits the reaction [the compound results in increased expression of ARF4 mRNA] (PMID 31150632)
- schizandrin B inhibits the reaction [the compound results in increased expression of ARFGAP1 mRNA] (PMID 31150632)
- schizandrin B inhibits the reaction [the compound results in increased expression of ARFGAP3 mRNA] (PMID 31150632)
- schizandrin B inhibits the reaction [the compound results in increased expression of ARFIP1 mRNA] (PMID 31150632)
- schizandrin B inhibits the reaction [the compound results in increased expression of ARFRP1 mRNA] (PMID 31150632)
- schizandrin B inhibits the reaction [the compound results in increased expression of ARGLU1 mRNA] (PMID 31150632)
- schizandrin B inhibits the reaction [the compound results in decreased expression of ARHGAP24 mRNA] (PMID 31150632)
- schizandrin B inhibits the reaction [the compound results in decreased expression of ARHGAP29 mRNA] (PMID 31150632)
- schizandrin B inhibits the reaction [the compound results in decreased expression of ARHGAP35 mRNA] (PMID 31150632)
- schizandrin B inhibits the reaction [the compound results in increased expression of ARHGAP42 mRNA] (PMID 31150632)
- schizandrin B inhibits the reaction [the compound results in decreased expression of ARHGAP8 mRNA] (PMID 31150632)
- schizandrin B inhibits the reaction [the compound results in decreased expression of ARHGEF26 mRNA] (PMID 31150632)
- schizandrin B inhibits the reaction [the compound results in decreased expression of ARHGEF37 mRNA] (PMID 31150632)
- schizandrin B inhibits the reaction [the compound results in decreased expression of ARHGEF40 mRNA] (PMID 31150632)
- schizandrin B inhibits the reaction [the compound results in increased expression of ARID5A mRNA] (PMID 31150632)
- schizandrin B inhibits the reaction [the compound results in increased expression of ARL10 mRNA] (PMID 31150632)
- schizandrin B inhibits the reaction [the compound results in increased expression of ARL4A mRNA] (PMID 31150632)
- schizandrin B inhibits the reaction [the compound results in increased expression of ARMC6 mRNA] (PMID 31150632)
- schizandrin B inhibits the reaction [the compound results in increased expression of ARMCX3 mRNA] (PMID 31150632)

Compound: Carbon Tetrachloride (MeSH D002251)
